Category: Delirium
Organism: Homo sapiens
Source: DisGeNet, disease

Members (10):
1. APOE, CXCL8, DRD2, DRD3, IGF1, IL1RN, IL6, LIF, SLC6A3, TH